Curated chemical-gene interactions, Comparative Toxicogenomics Database
Organism: Rattus norvegicus

The compound results in decreased expression of mRNA:
- Nos1, Slc6a4 (PMID 16054768)
- Map2 (PMID 17407499)

The compound results in decreased expression of protein:
- Map2 (PMID 17407499)
- Slc6a4 (PMID 16054768)

The compound results in increased expression of protein:
- Bax (PMID 35460820)

The compound results in increased expression of mRNA:
- Smo (PMID 19429033)

Interactions in context:
- NOS1 protein results in increased susceptibility to the compound (PMID 16054768)
- [Melatonin co-treated with the compound] results in increased expression of POMC protein (PMID 11478929)
- SLC6A4 protein results in increased susceptibility to the compound (PMID 10684896)

Effects on cell and tissue processes:
- the compound results in increased apoptotic process, in Ovary, Granulosa Cells (PMID 35460820)
- the compound affects estrogen metabolic process, in Serum (PMID 35460820)
- [the compound affects estrogen metabolic process] which results in decreased abundance of Estradiol, in Serum (PMID 35460820)
- the compound results in increased ovarian follicle atresia, in Ovary (PMID 35460820)
- the compound affects serotonin metabolic process, in Hypothalamus (PMID 35460820)
- the compound affects serotonin metabolic process, in Ovary (PMID 35460820)
- [the compound affects serotonin metabolic process] which affects the abundance of Serotonin, in Ovary (PMID 35460820)
- [the compound affects serotonin metabolic process] which results in decreased abundance of Serotonin, in Hypothalamus (PMID 35460820)
- DA 8031 inhibits the reaction [the compound results in increased sperm ejaculation], in Penis, Pudendal Nerve (PMID 23394880)
- the compound results in increased sperm ejaculation, in Penis, Pudendal Nerve (PMID 23394880)

Compound: p-Chloroamphetamine (MeSH D010133)
